TBC1D14: pathway-derived functional interactions
Reactome functional interaction network. Organism: Homo sapiens.

- TBC1D14 is functionally linked, without direction, to [same complex, shared input] RAB11A, RAB11B, ULK1.